Organism: Arabidopsis thaliana
Source: PlantGSEA

Genes (18):
- AT1G63150 (Tetratricopeptide repeat (TPR)-like superfamily protein)
- AT1G63130 (Tetratricopeptide repeat (TPR)-like superfamily protein)
- AT1G62910 (Pentatricopeptide repeat (PPR) superfamily protein)
- AT1G64580 (Pentatricopeptide repeat (PPR) superfamily protein)
- AT4G26680 (Tetratricopeptide repeat (TPR)-like superfamily protein)
- AT5G41170 (Pentatricopeptide repeat (PPR-like) superfamily protein)
- AT5G16640 (Pentatricopeptide repeat (PPR) superfamily protein)
- RPF2 (rna processing factor 2)
- AT1G63630 (Tetratricopeptide repeat (TPR)-like superfamily protein)
- AT1G63080 (Pentatricopeptide repeat (PPR) superfamily protein)
- MIR161 (ncRNA)
- RPF3 (Tetratricopeptide repeat (TPR)-like superfamily protein)
- AT1G63230 (Tetratricopeptide repeat (TPR)-like superfamily protein)
- AT5G21222 (protein kinase family protein)
- NG1 (Pentatricopeptide repeat (PPR-like) superfamily protein)
- AT1G63400 (Pentatricopeptide repeat (PPR) superfamily protein)
- AT1G06580 (Pentatricopeptide repeat (PPR) superfamily protein)
- AT2G16880 (Pentatricopeptide repeat (PPR) superfamily protein)

Gene list: BREAKFIELD_PREDICTED_XXX-MIR161.2X1
Predicted targets of ath-miR161.1 according to Breakfield et al., Genome Research 2011.
Collection: other
